RADICLE
Arabidopsis thaliana, PlantGSEA

PO:0020031 radicle

Collection: other

Genes (22):
MGT4, GLDP2, MGT3, PAPS1, PGLP2, XTH1, GLDP1, MGT1, ARF10, MGT9, AT2G28680, XTH14, nPAP, PAPS3, ROP10, AAO3, CLO4, KCO2, FUS3, ABA2, SPX2, MGT2
